Pathway: UDP-N-acetyl-alpha-D-glucosamine biosynthesis
Organism: Burkholderia lata (strain ATCC 17760 / DSM 23089 / LMG 22485 / NCIMB 9086 / R18194 / 383)

Class: Nucleotide-sugar biosynthesis

Sub-pathway: N-acetyl-alpha-D-glucosamine 1-phosphate from alpha-D-glucosamine 6-phosphate (route II)
Step 2 of 2: Bifunctional protein GlmU, gene glmU (Bcep18194_A6330), UniProt Q39C92, EC 2.7.7.23, 2.3.1.157
  alpha-D-glucosamine 1-phosphate + acetyl-CoA = N-acetyl-alpha-D-glucosamine 1-phosphate + CoA + H(+) [RHEA:13725]
  N-acetyl-alpha-D-glucosamine 1-phosphate + UTP + H(+) = UDP-N-acetyl-alpha-D-glucosamine + diphosphate [RHEA:13509]
  Cofactors: Mg(2+)
  Location: Cytoplasm
  Evidence for the pathway: by sequence model

Sub-pathway: UDP-N-acetyl-alpha-D-glucosamine from N-acetyl-alpha-D-glucosamine 1-phosphate
Step 1 of 1: Bifunctional protein GlmU, gene glmU (Bcep18194_A6330), UniProt Q39C92, EC 2.7.7.23, 2.3.1.157
  alpha-D-glucosamine 1-phosphate + acetyl-CoA = N-acetyl-alpha-D-glucosamine 1-phosphate + CoA + H(+) [RHEA:13725]
  N-acetyl-alpha-D-glucosamine 1-phosphate + UTP + H(+) = UDP-N-acetyl-alpha-D-glucosamine + diphosphate [RHEA:13509]
  Cofactors: Mg(2+)
  Location: Cytoplasm
  Function: Catalyzes the last two sequential reactions in the de novo biosynthetic pathway for UDP-N-acetylglucosamine (UDP-GlcNAc). The C-terminal domain catalyzes the transfer of acetyl group from acetyl coenzyme A to glucosamine-1-phosphate (GlcN-1-P) to produce N-acetylglucosamine-1-phosphate (GlcNAc-1-P), which is converted into UDP-GlcNAc by the transfer of uridine 5-monophosphate (from uridine 5-triphosphate), a reaction catalyzed by the N-terminal domain.
  Evidence for the pathway: by sequence model
